Caption: —Domain organization and TCSs signaling. The canonical structure of HKs is composed of: 1) a highly variable N-terminal sequence that determines which stimulus is perceived by the HK (sensing-D); 2) and both histidine kinase A (H(X)) (including a phosphorylatable histidine residue in the H-box and an X-box) and histidine kinase-like ATPase catalytic (including four distinct boxes: the N-, G1-, F-, and G2-boxes) subdomains. In prokaryotes, TCSs usually consist of a two-step phosphorelay between an HK and an RR. Perception of a stimulus induces autophosphorylation of the HK which thus acts as a primary sensor, and the phosphate is then transferred to an RR which acts as a transcription factor to directly regulate a series of genes required for an adapted response. Most eukaryotic HKs harbor an additional C-terminal receiver domain (REC) characterized by the presence of a three amino acid signature (DDK). Thus, eukaryotic HKs are generally called hybrid HKs (HHKs). In eukaryotes, TCSs are composed of additional modules, such as the Hpt domain and the signaling routes that mediate the perception of stimuli correspond to a multistep phosphorelay between three families of proteins (HHK, Hpt, and RR). In most eukaryotic TCSs, the RR either acts directly as a transcription factor or governs downstream elements (MAPK cascades, the cAMP pathway, or Raf-like kinases). Note that in a few HKs, the Hpt domain is fused to the REC domain.
Paper: Diversity and Evolution of Sensor Histidine Kinases in Eukaryotes. Samar Kabbara, et al. Genome Biol Evol. 2019 Jan;11(1):86-108. PMC6324907, F1
Pathway figure: Diversity and Evolution of Sensor Histidine Kinases in Eukaryotes
